ATAD2B (Homo sapiens): relations recorded in Comparative Toxicogenomics Database

ATAD2B is affected by (-)-epigallocatechin 3-gallate [PMID 22079256, 35701726]; 2,3,7,8-tetrachlorodibenzodioxine [PMID 20106945, 21632981]; FR900359 [PMID 37730182]; L-ascorbic acid [PMID 26424790]; N(alpha)-methyl-L-tryptophan [PMID 31054353]; aflatoxin B1 [PMID 21632981]; aristolochic acid A [PMID 33212167]; benzo[a]pyrene [PMID 20106945, 21632981, 30157460]; benzo[a]pyrene diol epoxide I [PMID 19150397]; bisphenol A [PMID 31601247]; butanal [PMID 26079696]; caffeine [PMID 35688186]; cisplatin [PMID 27392435]; coumarin [PMID 35688186]; dexamethasone [PMID 26424790]; disodium selenite [PMID 18175754]; doxorubicin [PMID 29803840]; entinostat [PMID 27188386]; formaldehyde [PMID 20655997]; glycerol 2-phosphate [PMID 26424790]; lead(0) [PMID 28903495]; leflunomide [PMID 28988120]; methyl methanesulfonate [PMID 23649840]; ozone [PMID 35430440]; potassium chromate [PMID 22079256].
ATAD2B is affected by thimerosal [PMID 27188386]; trichostatin A [PMID 28542535]; valproic acid [PMID 23179753, 25979313, 27188386, 28001369]; vorinostat [PMID 27188386].